Ortholog: opacity associated protein
KEGG ortholog K07268
Symbol: oapA

## Functional classification
- KEGG Orthology (KO) > Not Included in Pathway or Brite > Unclassified: signaling and cellular processes > Structural proteins

## Cross-references
- COG: COG3061

## References
- Prasadarao NV et al. Opacity-associated protein A contributes to the binding of Haemophilus influenzae to chang epithelial cells. Infect Immun 67:4153-60 (1999) PMID:10417187
